Relations of Homo sapiens RPGRIP1L in Comparative Toxicogenomics Database, through Pathway Commons

RPGRIP1L is affected by (-)-epigallocatechin 3-gallate [PMID 22079256]; 2,3,7,8-tetrachlorodibenzodioxine [PMID 20106945, 21632981, 33387578, 33956508]; Aflatoxin B2 alpha [PMID 30157460]; N(alpha)-methyl-L-tryptophan [PMID 31054353]; Resveratrol [PMID 23557933]; acrolein [PMID 32699268]; aflatoxin B1 [PMID 20106945, 27153756]; all-trans-retinoic acid [PMID 33167477]; alpha-pinene [PMID 32699268]; aristolochic acid A [PMID 33212167]; benzo[a]pyrene [PMID 20106945, 21632981, 22228805, 30157460]; benzo[a]pyrene diol epoxide I [PMID 20382639]; bisphenol A [PMID 31601247]; butanal [PMID 26079696]; cyclosporin A [PMID 20106945, 25562108]; doxorubicin [PMID 29803840]; methyl methanesulfonate [PMID 23649840]; methylmercury chloride [PMID 28001369]; ouabain [PMID 16412265]; ozone [PMID 32699268]; potassium chromate [PMID 22079256]; quercetin [PMID 21632981]; quinolin-8-ol [PMID 21632981]; sunitinib [PMID 31533062]; urethane [PMID 28818685].
RPGRIP1L is affected by valproic acid [PMID 23179753, 25979313]; volatile organic compound [PMID 32699268].